2 reactions in ModelSEED biochemistry, ordered through shared intermediates.

1. H2O + Deisopropylatrazine <=> H+ + Cl- + Deisopropylhydroxyatrazine
  R05572, rxn06935; EC 3.8.1.-
2. H2O + H+ + Deisopropylhydroxyatrazine => NH3 + 2,4-Dihydroxy-6-(N'-ethyl)amino-1,3,5-triazine
  Deisopropylhydroxyatrazine aminohydrolase, rxn03859; EC 3.5.99.-

The MetaCyc pathway above is deethylsimazine degradation.
Classes: s-Triazine Degredation; Aromatic Compound Degradation; Degradation/Utilization/Assimilation